Genome-inferred metabolic potential of Crenothrix for respiration and methane oxidation
Crenothrix are major methane consumers in stratified lakes. Kirsten Oswald, et al. ISME J. 2017 Sep;11(9):2124-2140. PMC5563964, F3

Genome-inferred metabolic potential of Crenothrix for respiration and methane oxidation. Predicted metabolic potential of the lacustrine Crenothrix as well as of the two sand filter Crenothrix species with respect to its CH4 and N metabolism inferred from the three draft genomes. Indicated are the methane oxidation pathway (gray boxes), the aerobic respiratory chain (orange boxes) and the pathway for nitrate respiration (blue boxes). Genes that were found in the respective Crenothrix genomes (square: lacustrine Crenothrix D3; triangle: sand filter Crenothrix bin 1; circle: sand filter Crenothrix bin 2) are depicted in red, not found in white. Cyt. bc1 complex, cytochrome bc1 complex; Cyt. bd complex, cytochrome bd complex (cydABCD); cyt c., cytochrome c; CytS, cytochrome c’-beta; FDH, formate dehydrogenase; H4F, tetrahydrofolate; H4MPT, tetrahydromethanopterin; HCO, heme copper oxygen reductase (COXI-III); Hcp, hybrid cluster protein; Hcr, NADH-dependent Hcp reductase; MDH, methanol dehydrogenase (xoxF); Nar, nitrate reductase (narGHI); NarK, nitrate/nitrite antiporter (narK); NirS, copper-containing nitrite reductase (nirS); Nqr, sodium-translocating NADH:quinone oxidoreductase; pMMO, particulate methane monooxygenase (pmoCAB); Q, ubiquinone; RuMP, ribulose monophosphate; sMMO, soluble methane monooxygenase (smmoXYBZDC).
